Amelx (amelogenin, X-linked)
Mus musculus, PhosphoSitePlus regulatory sites

Protein type: Secreted; Secreted, signal peptide
UniProt: P63277-1

Modified sites with a known effect (1):
- S32 phosphorylation: SPGYINLsYEKSHSQ | domain Amelogenin | process: cytoskeletal reorganization | note: regulate ACP phase transformation and enamel growth and amelogenesis, ameloblast integrity | PMID 31919099
